HNRNPL: innate immunity interactions
Curated in InnateDB. Organism: Homo sapiens.

- EED interacts with HNRNPL (physical association). anti bait coimmunoprecipitation, epithelial cell, prostate gland, PMID 24457600; affinity chromatography technology, PMID 24457600
- ISG15 interacts with HNRNPL (physical association). affinity chromatography technology, PMID 16009940; unspecified method, epithelial cell, cervical cancer cell line, PMID 16009940
- RNF2 interacts with HNRNPL (physical association). anti bait coimmunoprecipitation, epithelial cell, prostate gland, PMID 24457600; affinity chromatography technology, PMID 24457600